Possible Homo sapiens genes, matched automatically to the figure's text: TLR3, TLR8, TLR7, MAVS, MYD88, TRAF6, IRAK4, IRAK1, TBK1, IRF7, IRF3

Caption: Endosomal and cytoplasmic pathways for virus recognition and IFN production. In DCs, TLR7 and TLR8 located in endosomal compartments recognize viral ssRNA through either direct infection, autophagocytic uptake of viral material from cytoplasm or phagocytic uptake of other infected cells or vial particles. Both TLR 7 and 8 signal through adaptor MyD88, which through interaction with IRAK4/IRAK1/TRAF6 complex leads to phosphorylation and activation of IRF7 and subsequent IFN transcription. TLR3 located in endosomes of cDCs, macrophages, epithelial cells, and fibroblasts is activated by encountering dsRNA. Following its activation, TLR3 signals through its adaptor, TRIF which leads to activation of noncanonical IKK kinases (TBK1/IKKε) and subsequent phosphorylation and nuclear translocation of IRF3. NF-κB is also activated by TRIF mediated signaling through canonical IKK kinases (IKKα, β, and γ). Cytoplasmically located RIG-I and MDA5 are expressed in most cells and recognize 5′ppp containing dsRNA or long dsRNA, respectively. Both of these cytoplasmic sensors upon activation interact and signal through the mitochondrially located adaptor MAVS. This signaling pathway, analogous to that of TLR3, leads to activation of the canonical and noncanonical IKK kinases and the following nuclear transclocation of NF-κB and IRF3. Concurrent activation of IRF3 and NF-κB in turn allows for transcription of IFN genes and its synthesis and export
Paper: Induction of type I interferon by RNA viruses: cellular receptors and their substrates. Alina Baum, et al. Amino Acids. 2010 May;38(5):1283-1299. PMC2860555, F1
Pathway figure: Endosomal and cytoplasmic pathways for virus recognition and IFN production
